Regulon: HypR regulon
Species: Erwinia amylovora ATCC 49946
Database: RegPrecise 3
Biological process: Proline and 4-hydrohyproline utilization
Effector: Proline; 4-hydroxyproline
Regulator family: GntR/Others
Regulator locus tag: EAM_2487
Regulog: HypR - Enterobacteriales
Regulator type: Transcription factor
Regulation mode: activator (repressor)
Size: 9 genes in 1 operons
Method: comparative genomics reconstruction; positions are relative to the first gene's start codon

Regulated operons:
Operon COG531 (PotE)-hypD-hypR-hypE-hypO-EAM_2484-COG446 (HcaD)-hypH-hypS
  Site: ATCGTATACGAT at -81 (score 3.9)
  COG531 (PotE) (EAM_2489): Putative proline/hydroxyproline permease, PotE family
  hypD (EAM_2488): 1-pyrroline-4-hydroxy-2-carboxylate deaminase (EC 3.5.4.22) # predicted
  hypR (EAM_2487): Predicted regulator for proline and hydrohyproline utilization, GntR family
  hypE (EAM_2486): Proline racemase /4-hydroxyproline epimerase (EC 5.1.1.8)
  hypO (EAM_2485): D-amino acid dehydrogenase (EC 1.4.99.1) family protein in hydroxy-L-proline catabolic cluster
  EAM_2484: Oxidase
  COG446 (HcaD) (EAM_2483): Putative oxidoreductase in 4-hydroxyproline catabolic gene cluster
  hypH (EAM_2482): Ketoglutarate semialdehyde dehydrogenase (EC 1.2.1.26) # hydroxy-L-proline-inducible
  hypS (EAM_2481): Putative L-lactate/Malate dehydrogenase
